Pathway figure: Novel signaling pathways involved in apo(a)-mediated effects on vascular endothelial cells
Paper: Apolipoprotein(a) stimulates nuclear translocation of β-catenin: a novel pathogenic mechanism for lipoprotein(a). Taewoo Cho, et al. Mol Biol Cell. 2013 Feb 1;24(3):210-221. PMC3564524, FIGURE 10:
Possible Homo sapiens genes, matched automatically to the figure's text: CD36, TLR2, RHO, SRC, PTEN, CDH5, GSK3B, CTNNB1

Caption: Novel signaling pathways involved in apo(a)-mediated effects on vascular endothelial cells. Apo(a), through its strong LBS in KIV10, binds to a putative receptor (possibly a complex of CD36 and TLR2), resulting in activation of a Src- and Rho/Rho kinase–dependent pathway to increased VE-cadherin/β-catenin complex dissociation, leading to an increase in vascular permeability in cultured EC. Apo(a) also induces a PI3K/Akt/GSK-3β signaling pathway, independent of the Rho/Rho kinase pathway, to increase β-catenin nuclear translocation, and hence COX-2 expression, and PGE2 secretion. Furthermore, apo(a) mediates loss of cell–cell contact and stimulates β-catenin translocation by disrupting the VE-cadherin/β-catenin complex through inhibition of PTEN.
